end (ZFIN:ZDB-GENE-070117-2041)
Organism: Danio rerio
Type: Gene Ontology causal activity model

Annotated activities:
- ZDB-GENE-070117-2041 acts causally upstream of or within ventricular system development [mutant phenotype: PMID 9007242]
- ZDB-GENE-070117-2041 acts causally upstream of or within central nervous system maturation [mutant phenotype: PMID 9007242]